Pathway figure: Pan-Cancer Single-Cell Analysis Reveals the Core Factors and Pathway in Specific Cancer Stem Cells of Upper Gastrointestinal Cancer
Paper: Pan-Cancer Single-Cell Analysis Reveals the Core Factors and Pathway in Specific Cancer Stem Cells of Upper Gastrointestinal Cancer. Leijie Li, et al. Front Bioeng Biotechnol. 2022;10:849798. PMC9136039, F6
Candidate Homo sapiens genes, from OCR of the figure and alias matching: CXCR2, CXCR1, CXCL8, CXCL3, PIGR, TFF3, APC, ZG16B, GAST
Candidate Mus musculus genes, from OCR of the figure and alias matching: Cxcr2, Cxcr1, Cxcl3, ras, Pigr, Tff3, Apc, Gast

Caption: Regulation pathway in UGCSCs. Inflammatory pathway (left) and Wnt pathway (right) activated in UGCSC. The green genes represent inflammatory factors that are highly expressed in UGCSCs. The brown–yellow genes represent Wnt-related factors that are highly expressed in UGCSCs.
